PIKFYVE (Homo sapiens): relations recorded in PhosphoSitePlus

PIKFYVE has its phosphorylation controlled by AKT1 [PMID 15546921, 18669648, 18691976, 19232516, 19369195, 19664994 and 31 more]; SGK1 [PMID 18669648, 19232516, 21983960, 23188060, 23757022, 25159151 and 1 more].